# NatA- NAA10-NAA16 variant
Type: complex
Organism: Homo sapiens
Identifier: SIGNOR-C724
Members: NAA16, NAA10

Targets:
NatA- NAA10-NAA16 variant (complex) up-regulates Protein_acetylation (phenotype) (indirect). PMID 21351257